Organism: Saccharomyces cerevisiae S288C
Source: Gene Ontology annotations (SGD)

Activated targets (1):
- AMS1 (S000003124), alpha-mannosidase: target of positive regulation of transcription by RNA polymerase II, mutant phenotype, PMID 26947009; target of positive regulation of transcription by RNA polymerase II, mutant phenotype, during or as part of cellular response to nitrogen starvation, PMID 26947009

Regulon: BCY1 regulon
Regulator gene: S000001295, cAMP-dependent protein kinase regulatory subunit BCY1
